Diagram showing the crosstalk between the DNA damage response pathway and BMP-controlled osterix expression and osteoblast differentiation
Genetic Studies of Bone Diseases: Evidence for Involvement of DNA Damage Response Proteins in Bone Remodeling. Xueying Wang, et al. Int J Biomed Sci. 2007 Dec;3(4):217-228. PMC3614663, F1

A diagram showing the crosstalk between the DNA damage response pathway and BMP-controlled osterix expression and osteoblast differentiation.

Text mining of the figure suggests these Homo sapiens genes: SMAD1, SMAD4, ATM, MDM2, CDC25A
